Glutathione biosynthesis in Mesorhizobium japonicum (strain LMG 29417 / CECT 9101 / MAFF 303099) (Mesorhizobium loti (strain MAFF 303099))

Class: Sulfur metabolism

Sub-pathway: glutathione from L-cysteine and L-glutamate
Step 2 of 2: Glutathione synthetase, gene gshB (mll4735), UniProt Q98DE8, EC 6.3.2.3
  gamma-L-glutamyl-L-cysteine + glycine + ATP = glutathione + ADP + phosphate + H(+) [RHEA:13557]
  Cofactors: Mg(2+), Mn(2+)
  Evidence for the pathway: by sequence model
